Probable esterase afoC (gene AFOC, UniProt Q5BEJ8, HMDBP13603); also called Asperfuranone biosynthesis protein B

Organism: Aspergillus nidulans FGSC A4
EC: 3.1.2.-
Specific function: Probable esterase; part of the gene cluster that mediates the biosynthesis of asperfuranone, a probable antitumor agent (PubMed:19199437). The polyketide synthase afoG is responsible for producing the 3,5-dimethyloctadienone moiety from acetyl-CoA, three malonyl-CoA, and two S-adenosyl methionines (SAM) (PubMed:19199437). The 3,5-dimethyloctadienone moiety is then loaded onto the SAT domain of afoE and extended with four malonyl-CoA and one SAM, which leads to the formation of 2,4-dihydroxy-6-(5,7-dimethyl-2-oxo-trans-3-trans-5-nonadienyl)-3-methylbenzaldehyde (compound 2) after reductive release and aldol condensation (PubMed:19199437). AfoD is the next enzyme in the biosynthesis sequence and hydroxylates the side chain at the benzylic position of compound 2 (PubMed:19199437). After benzylic hydroxylation, a furan ring is formed after five-member ring hemiacetal formation and water elimination (PubMed:19199437). AfoF and afoC are proposed to oxidize the R-diketone proton and to reduce the unconjugated carbonyl group, respectively, to generate asperfuranone (PubMed:19199437). Since no intermediates could be isolated from afoF and afoC deletants, the sequence of these two enzymes is not fully understood (PubMed:19199437). Moreover, since afoC deletant still produces a small amount of asperfuranone, other endogenous oxidoreductases might catalyze the same reaction with much less efficiency (PubMed:19199437).
Domains: FSH1 (PF03959)

Associated metabolites:
Hemiacetal

Gene Ontology:
Biological process: asperfuranone biosynthetic process; secondary metabolite biosynthetic process
Cellular component: nucleus; cytoplasm
Molecular function: hydrolase activity

References:
PMID 16372000, PMID 19146970, PMID 19199437, PMID 20148857